Reaction catalysed:
- (R)-methylmalonyl-CoA = succinyl-CoA
Rhea reactions: (R)-methylmalonyl-CoA = succinyl-CoA (RHEA:22888)
Cofactors recorded on its proteins: adenosylcob(III)alamin (22), a monovalent cation (1)
Pathways recorded on its proteins:
- Metabolic intermediate metabolism; propanoyl-CoA degradation; succinyl-CoA from propanoyl-CoA (9)

Swiss-Prot proteins (22 in 16 organisms):
- Bos taurus (Bovine): MMUT (Q9GK13)
- Caenorhabditis elegans: mmcm-1 (Q23381)
- Cereibacter sphaeroides (strain ATCC 17023 / DSM 158 / JCM 6121 / CCUG 31486 / LMG 2827 / NBRC 12203 / NCIMB 8253 / ATH 2.4.1.) (Rhodobacter sphaeroides): mcm (Q3J4D7)
- Escherichia coli (strain K12): scpA (P27253)
- Homo sapiens (Human): MMUT (P22033)
- Macaca fascicularis (Crab-eating macaque) (Cynomolgus monkey): MMUT (Q8HXX1)
- Mus musculus (Mouse): Mmut (P16332)
- Mycobacterium bovis (strain ATCC BAA-935 / AF2122/97): mutA (P65486), mutB (P65488)
- Mycobacterium tuberculosis (strain ATCC 25618 / H37Rv): mutA (P9WJK7), mutB (P9WJK5)
- Mycobacterium tuberculosis (strain CDC 1551 / Oshkosh): mutA (P9WJK6), mutB (P9WJK4)
- Pongo abelii (Sumatran orangutan) (Pongo pygmaeus abelii): MMUT (Q5RFN2)
- Porphyromonas gingivalis (strain ATCC BAA-308 / W83): mutA (Q59676), mutB (Q59677)
- Propionibacterium freudenreichii subsp. shermanii: mutA (P11652), mutB (P11653)
- Rhizobium meliloti (strain 1021) (Ensifer meliloti) (Sinorhizobium meliloti): bhbA (O86028)
- Streptomyces virginiae (Streptomyces cinnamonensis): mutA (Q05064), mutB (Q05065)
- Sus scrofa (Pig): MMUT (Q8MI68)

This is EC 5.4.99.2, methylmalonyl-CoA mutase.
Other names: (R)-2-methyl-3-oxopropanoyl-CoA CoA-carbonylmutase; (S)-methylmalonyl-CoA mutase; methylmalonyl-CoA CoA-carbonyl mutase; methylmalonyl coenzyme A carbonylmutase; methylmalonyl coenzyme A mutase
Class: Isomerases (EC 5.-.-.-) > Intramolecular transferases (EC 5.4.-.-) > Transferring other groups (EC 5.4.99.-)
